CD8-positive T-cells
Organism: Homo sapiens
Source: UniProt tissue, tissue

Members (3):
1. GIMAP5, GPR18, IL21